MUSK (muscle, skeletal, receptor tyrosine kinase)
Signalling relations curated in SPIKE. Organism: Homo sapiens.

- Member of: RTKs (family)
- Interacts with: DVL1 [PMID 12165471]